OptFlux repository model iCyn731: glycerol degradation I
Organism: an organism that the file does not name
2 reactions.
The model file names no subsystems; reactions are grouped by the subsystem or pathway that their identifiers have in BiGG, VMH, KEGG or MetaCyc, so a group may be only a fragment of its pathway.

reaction | equation | compartment | EC | gene rule | PMID
glycerol transport via diffusion (extracellular to periplasm) | Glycerol [extracellular] ⇌ Glycerol [periplasm] | several | - | - | -
glycerol transport via diffusion reversible | Glycerol [cytosol] ⇌ Glycerol [periplasm] | several | - | - | -